Mammalian Hh signaling pathway ( Hedgehog signaling pathway )
Source: INOH, through Pathway Commons. Organism: Homo sapiens.
These relations were computed from reaction records, so a cited paper may support only one of the underlying steps. Where INOH names a whole class, such as kinases, every member is listed, tested or not.

Relations between its molecules:
- Found in complexes with one another: BOC, DHH [PMID 18794898].
- Found in complexes with one another: BOC, IHH [PMID 18794898].
- Found in complexes with one another: BOC, SHH [PMID 18794898].
- Found in complexes with one another: CDON, DHH [PMID 18794898].
- Found in complexes with one another: CDON, IHH [PMID 18794898].
- Found in complexes with one another: CDON, SHH [PMID 18794898].
- Found in complexes with one another: DHH, HHIP.
- Found in complexes with one another: HHIP, IHH.
- Found in complexes with one another: HHIP, SHH.

Genes (6): BOC, CDON, DHH, HHIP, IHH, SHH